Glycerophospholipid metabolism in Helicobacter acinonychis (strain Sheeba)

Class: Membrane lipid metabolism

Member: Glycerol-3-phosphate dehydrogenase [NAD(P)+], gene gpsA (Hac_1037), UniProt Q17X25, EC 1.1.1.94
  dihydroxyacetone phosphate + NADH + H(+) => sn-glycerol 3-phosphate + NAD(+) [RHEA:11092]
  dihydroxyacetone phosphate + NADPH + H(+) => sn-glycerol 3-phosphate + NADP(+) [RHEA:11096]
  Location: Cytoplasm
  Function: Catalyzes the reduction of the glycolytic intermediate dihydroxyacetone phosphate (DHAP) to sn-glycerol 3-phosphate (G3P), the key precursor for phospholipid synthesis.
  Evidence for the pathway: by sequence model
